MNXR146658: UTP:N-acetyl-alpha-D-glucosamine-1-phosphate uridylyltransferase

Reaction: UTP (MNXM1101474) + H(+) (MNXM1) + N-acetyl-D-mannosamine 1-phosphate (MNXM729920) = UDP-N-acetyl-alpha-D-glucosamine (MNXM1104529) + diphosphate (MNXM11)
Mass and charge balanced.
Compounds:
- UTP (MNXM1101474; chebi:46398), C9H11N2O15P3, charge -4, SMILES O=C1C=CN([C@@H]2O[C@H](COP(=O)([O-])OP(=O)([O-])OP(=O)([O-])[O-])[C@@H](O)[C@H]2O)C(=O)N1
- H(+) (MNXM1; mnx:PROTON), H, charge 1, SMILES [H+]
- N-acetyl-D-mannosamine 1-phosphate (MNXM729920; metacycM:N-ACETYLD-D-MANNOSAMINE-1P), C8H14NO9P, charge -2, SMILES CC(=O)N[C@@H]1C(OP(=O)([O-])[O-])O[C@H](CO)[C@@H](O)[C@@H]1O
- UDP-N-acetyl-alpha-D-glucosamine (MNXM1104529; chebi:57705), C17H25N3O17P2, charge -2, SMILES CC(=O)N[C@H]1[C@@H](OP(=O)([O-])OP(=O)([O-])OC[C@H]2O[C@@H](N3C=CC(=O)NC3=O)[C@H](O)[C@@H]2O)O[C@H](CO)[C@@H](O)[C@@H]1O
- diphosphate (MNXM11; chebi:33019), HO7P2, charge -3, SMILES [H]OP(=O)([O-])OP(=O)([O-])[O-]
EC numbers: 2.7.7.23 (UDP-N-acetylglucosamine diphosphorylase)

The same reaction in each source database:
- ModelSEED rxn00293 (UTP:N-acetyl-alpha-D-glucosamine-1-phosphate uridylyltransferase; Acetylglucosamine 1-phosphate uridylyltransferase; GlmU uridylyltransferase; R00416; UDP-GlcNAc pyrophosphorylase; UDP-N-acetylglucosamine diphosphorylase; UDP-N-acetylglucosamine pyrophosphorylase; UDP-N-acetylglucosaminediphosphorylase; UDP-acetylglucosamine pyrophosphorylase; UTP:2-acetamido-2-deoxy-alpha-D-glucose-1-phosphate uridylyltransferase; acetylglucosamine 1-phosphate uridylyltransferase; uridine diphosphate-N-acetylglucosamine pyrophosphorylase; uridine diphosphoacetylglucosamine phosphorylase; uridine diphosphoacetylglucosamine pyrophosphorylase): UTP + N-Acetyl-D-glucosamine1-phosphate = PPi + UDP-N-acetylglucosamine
- ModelSEED rxn30068 (UDP-N-acetylglucosamine diphosphorylase; Acetylglucosamine 1-phosphate uridylyltransferase; GlmU uridylyltransferase; UAGDP; UDP-GlcNAc pyrophosphorylase; UDP-N-acetylglucosamine pyrophosphorylase; UDP-N-acetylglucosaminediphosphorylase; UDP-acetylglucosamine pyrophosphorylase; UTP:2-acetamido-2-deoxy-alpha-D-glucose-1-phosphate uridylyltransferase; UTP:N-acetyl-alpha-D-glucosamine-1-phosphate uridylyltransferase; acetylglucosamine 1-phosphate uridylyltransferase; uridine diphosphate-N-acetylglucosamine pyrophosphorylase; uridine diphosphoacetylglucosamine phosphorylase; uridine diphosphoacetylglucosamine pyrophosphorylase): UTP + N-Acetyl-D-glucosamine1-phosphate = PPi + UDP-N-acetylglucosamine
